Relations of Homo sapiens L-kynurenine in Recon X, through Pathway Commons
Pathway Commons derived these pairs by rule from the database's reactions. Any PMIDs belong to those reactions, and may not test the pair.

L-kynurenine is produced from L-glutamate(1-) [PMID 10756023]; N-formyl-L-kynurenine; kynurenate [PMID 10756023].
L-kynurenine is used to produce 3-hydroxy-L-kynurenine [PMID 9237672, 10672018]; 4-(2-aminophenyl)-2,4-dioxobutanoate [PMID 15016471]; L-alanine [PMID 9180257]; L-glutamate(1-) [PMID 10756023, 13069505, 15016471, 18056995]; anthranilate [PMID 9180257]; kynurenate [PMID 10756023].
L-kynurenine reacts with 2-oxoglutarate(2-) [PMID 10756023, 13069505, 15016471, 18056995].